RAD9A (RAD9 checkpoint clamp component A)
Homo sapiens, PhosphoSitePlus regulatory sites

Protein type: Apoptosis; Cell cycle regulation; DNA replication; Deoxyribonuclease; EC 3.1.11.2
UniProt: Q99638

Modified sites with a known effect (8):
- Y28 phosphorylation: SRIGDELyLEPLEDG | domain Rad9 | function: molecular association, regulation | process: apoptosis, induced | protein binding: Bcl-xL (induced) | PMID 11971963
- S272 phosphorylation: LSDTDSHsQDLGSPE | function: activity, induced; ubiquitination | process: cell cycle regulation; DNA repair, induced | note: controls repair pathways, maintenance of replication fork stability | PMID 11278446; 22453082; 26658951
- S277 phosphorylation: SHSQDLGsPERHQPV | function: phosphorylation | process: cell cycle regulation | PMID 12734188; 20305300
- S328 phosphorylation: VLPSISLsPGPQPPK | function: molecular association, regulation; intracellular localization | process: cell cycle regulation; apoptosis, induced; chromatin organization, altered | protein binding: TLK1 (induced) | note: accumulate Rad9 in the cytoplasm; translocated from the nucleus to the mitochondria during etoposide induced-apoptosis (Rad9 mediated apoptosis) | PMID 12734188; 18940270; 20305300; 23028682; 26860083
- S336 phosphorylation: PGPQPPKsPGPHSEE | process: cell cycle regulation | PMID 12734188; 20305300
- S341 phosphorylation: PKSPGPHsEEEDEAE | function: molecular association, regulation; intracellular localization | protein binding: TOPBP1 (induced) | PMID 20545769; 25091155; 26088138
- T355 phosphorylation: EPSTVPGtPPPKKFR | process: cell cycle regulation | note: phosphorylation increases as cells enter mitosis, important for exiting the damage-induced G2/M checkpoint | PMID 12734188; 20305300; 24376897
- S387 phosphorylation: SPVLAEDsEGEG___ | function: molecular association, regulation; intracellular localization; phosphorylation | process: cell cycle regulation | protein binding: TOPBP1 (induced) | PMID 12734188; 20545769; 20724438; 20858457; 25091155; 25454945; 26088138
